Curated chemical-gene interactions, Comparative Toxicogenomics Database
Organism: organism not stated

The compound results in decreased activity of protein:
- SRC (PMID 23376140)

Compound: SU 6656 (MeSH C416927)
